Methionine
Danio rerio, Comparative Toxicogenomics Database, MeSH D008715

Interactions in context:
- [triphenyl phosphate results in increased expression of and results in decreased activity of BHMT protein] which results in decreased abundance of Methionine (PMID 31035246)

Effects on cell and tissue processes:
- Methionine inhibits the reaction [AHCY protein affects embryonic liver development], in Embryo, Nonmammalian, Liver (PMID 26884397)
- Methionine inhibits the reaction [CNR1 protein affects embryonic liver development], in Embryo, Nonmammalian, Liver (PMID 26884397)
- Methionine inhibits the reaction [CNR2 protein affects embryonic liver development], in Embryo, Nonmammalian, Liver (PMID 26884397)
- Methionine inhibits the reaction [CNR2 protein affects hepaticobiliary system development], in Embryo, Nonmammalian, Liver (PMID 26884397)
- [[Cadmium co-treated with [Polyvinyl Chloride results in increased abundance of Microplastics]] affects metabolic process] which results in increased abundance of Methionine, in Intestines (PMID 39288879)
- [CNR1 protein affects methionine metabolic process] which results in decreased abundance of Methionine, in Liver (PMID 26884397)
- [CNR2 protein affects methionine metabolic process] which results in decreased abundance of Methionine, in Liver (PMID 26884397)
